LINC02325 (Homo sapiens): relations recorded in Comparative Toxicogenomics Database

LINC02325 is affected by benzo[a]pyrene [PMID 30157460]; rotenone [PMID 29955902].